PSMB6 (proteasome (prosome, macropain) subunit, beta type, 6)
Signalling relations curated in SPIKE. Organism: Homo sapiens.

- Interacts with: PSMA2 (Y2H) [PMID 17145710]; TRAF6 (Y2H) [PMID 14743216, 17145710]; EZH2 (IP) [PMID 16169070]; PSMA3 (IP) [PMID 16713569]; POMP (Y2H) [PMID 14733938, 17948026]; IKBKE (Y2H) [PMID 17145710, 17353931]; PSMB7 (Y2H) [PMID 14733938, 17145710, 17948026]; HLA-B (Y2H) [PMID 17145710, 17353931]